Operon: Mannose Uptake Inactivation III (SMP0002196, PW002264)

Organism: Escherichia coli
Category: Protein

Steps:
1. Catabolite repressor/activator (cra) => Catabolite repressor/activator (cra) (the change is not specified)

Proteins:
Catabolite repressor/activator (cra, P0ACP1)

Summary:
The mannose operon is a polycistronic operon consisting of manX,manY, and manZ. At high concentrations of CAP, a CRP-cAMP DNA-binding transcriptional dual regulator binds either to a weak CAP site upstream from manX in the region -180 to -100, or to a class II promoter where CAP and NagC bind simultaneously allowing for the activation of transcription. There are two binding sites for the NagC repressor upstream from manX, one at -79 position and one at the -13 position. Other methods of repression of transcription of the manXYZ operon include the binding of a unmodified Cra DNA-binding transcriptional dual regulator, or a Mlc DNA-binding transcriptional repressor which binds to NagC and the CAP site.